OR7C2 (olfactory receptor, family 7, subfamily C, member 2)
Signalling relations curated in SPIKE. Organism: Homo sapiens.

- Member of: Olfactory receptors-F7 (family)